Ivabradine
Canis lupus familiaris, Comparative Toxicogenomics Database, MeSH D000077550

Effects on cell and tissue processes:
- Ivabradine results in decreased regulation of heart rate, in Cardiovascular System (PMID 15120055, 17179940)
